fecosterol ester, yeast-specific (cpd16883) in ModelSEED biochemistry

formula C1695H2995O101, charge 0

BiGG fecostest_SC

Formed in:
- 0.02 Palmitoyl-CoA + 0.03 strcoa + 0.015 Myristoyl-CoA + 0.01 Fecosterol + 0.655 Hexadecenoyl-CoA + 0.01 Hexacosanoyl-CoA + 0.27 Octadecenoyl-CoA <=> CoA + 0.935 H+ + 0.01 fecosterol ester, yeast-specific (rxn13287)
Consumed in:
- H2O + 0.01 fecosterol ester, yeast-specific <=> H+ + 0.02 Palmitate + 0.03 ocdca + 0.01 Fecosterol + 0.015 Myristic acid + 0.655 hexadecenoate + 0.01 hexacosanoate + 0.27 octadecenoate (rxn13288)